Pathway figure: Statins and bacterial infection: model illustrating the effects of statins on S. enterica serovar Typhimurium infection
Paper: Salmonella enterica Serovar Typhimurium Requires Nonsterol Precursors of the Cholesterol Biosynthetic Pathway for Intracellular Proliferation . Drew M. Catron, et al. Infect Immun. 2004 Feb;72(2):1036-1042. PMC321618, FIG. 7
Candidate Homo sapiens genes, from OCR of the figure and alias matching: PLG, RHO, TH

Caption: Statins and bacterial infection: model illustrating the effects of statins on S. enterica serovar Typhimurium infection in vitro and in vivo. Control (top right) or statin-treated (bottom left) macrophages were infected with bacteria (green) for 13 h, stained for cholesterol (cyan) and TUNEL-positive nuclei (red), and used to create three-dimensional models. Nuclei (N) are indicated. Statin-dependent effects that may contribute to bacterial clearance are also indicated (TNF-α, tumor necrosis factor alpha; MHC II, major histocompatibility class II). In addition, proposed effects of statins on the vasculature are indicated (eNOS, endothelial nitric oxide synthase; SMCs, smooth muscle cells; ICAM, intercellular adhesion molecule; VCAM, vascular cell adhesion molecule).
